CCDC77 (Homo sapiens): relations recorded in Comparative Toxicogenomics Database
This database curates links between chemicals and genes. Its gene-to-gene pairs are inferred by rule, often only because both genes are linked to the same chemical, so the cited papers may not show a direct effect.

CCDC77 has its expression controlled by INS [PMID 28628672]; NOG [PMID 27188386].
CCDC77 is affected by (-)-epigallocatechin 3-gallate [PMID 22079256]; 17beta-estradiol [PMID 31614463, 32145629, 32622090, 35192832]; 2,3,7,8-tetrachlorodibenzodioxine [PMID 20106945]; 2-methylcholine [PMID 21179406]; 3-isobutyl-1-methyl-7H-xanthine [PMID 28628672]; CH-223191 [PMID 28655636]; Resveratrol [PMID 23557933]; aflatoxin B1 [PMID 27153756]; all-trans-retinoic acid [PMID 33167477]; azathioprine [PMID 22623647]; benzo[a]pyrene [PMID 27901495]; benzo[a]pyrene diol epoxide I [PMID 26238291]; bisphenol A [PMID 28628672]; carbamazepine [PMID 25979313]; copper(II) sulfate [PMID 19549813]; cyclosporin A [PMID 20106945, 21632981]; dexamethasone [PMID 28628672]; dicrotophos [PMID 28302478]; dorsomorphin [PMID 27188386]; indometacin [PMID 28628672]; lead(0) [PMID 28903495]; leflunomide [PMID 28988120]; paracetamol [PMID 22230336]; phenylmercury acetate [PMID 26272509, 27188386]; potassium chromate [PMID 22079256].
CCDC77 is affected by urethane [PMID 28818685]; valproic acid [PMID 23179753, 28001369, 29154799].